SH2D1B (SH2 domain containing 1B)
Signalling relations curated in SPIKE. Organism: Homo sapiens.

Interacts with: ERBB2 [PMID 16273093]